Ortholog: potassium voltage-gated channel Shaker-related subfamily A member 6
KEGG ortholog K04879
Symbol: KCNA6, KV1.6

Pathways
IgSF CAM signaling (map04517)

Functional classification
KEGG Orthology (KO) > Brite Hierarchies > Protein families: metabolism > Protein phosphatases and associated proteins
KEGG Orthology (KO) > Brite Hierarchies > Protein families: signaling and cellular processes > Ion channels
Protein phosphatases and associated proteins > Protein serine/threonine phosphatases > Phosphoprotein phosphatases (PPPs) > Protein phosphatase-1 > PP1-interacting proteins (PIPs)
Ion channels > Voltage-gated cation channels > Potassium channel, voltage-gated (Kv)

Genes in model organisms
Homo sapiens (human): KCNA6
Mus musculus (house mouse): Kcna6
Rattus norvegicus (rat): Kcna6
Danio rerio (zebrafish): 100536252, kcna6a

Cross-references
GO: 0005249
TC: 1.A.1.2

References
Grupe A et al. Cloning and expression of a human voltage-gated potassium channel. A novel member of the RCK potassium channel family. EMBO J 9:1749-56 (1990) PMID:2347305
Guihard G et al. Human Kv1.6 current displays a C-type-like inactivation when re-expressed in cos-7 cells. Biochem Biophys Res Commun 311:83-9 (2003) doi:10.1016/j.bbrc.2003.09.167
